An enzyme

## Reaction
* 2 S-adenosyl-L-methionine + 8-amino-8-demethylriboflavin = 2 S-adenosyl-L-homocysteine + roseoflavin (overall reaction)
* (1a) S-adenosyl-L-methionine + 8-amino-8-demethylriboflavin = S-adenosyl-L-homocysteine + 8-demethyl-8-(methylamino)riboflavin
* (1b) S-adenosyl-L-methionine + 8-demethyl-8-(methylamino)riboflavin = S-adenosyl-L-homocysteine + roseoflavin

## Reactions in KEGG
* 2 S-Adenosyl-L-methionine + 8-Amino-8-demethylriboflavin <=> 2 S-Adenosyl-L-homocysteine + Roseoflavin (R11778)
* S-Adenosyl-L-methionine + 8-Amino-8-demethylriboflavin <=> S-Adenosyl-L-homocysteine + 8-Demethyl-8-(methylamino)riboflavin (R11779)
* S-Adenosyl-L-methionine + 8-Demethyl-8-(methylamino)riboflavin <=> S-Adenosyl-L-homocysteine + Roseoflavin (R11780)

## Substrates
* S-adenosyl-L-methionine; 8-amino-8-demethylriboflavin; 8-demethyl-8-(methylamino)riboflavin

## Products
* S-adenosyl-L-homocysteine; roseoflavin; 8-demethyl-8-(methylamino)riboflavin

## Pathways
* Biosynthesis of various antibiotics (map00998)
* Metabolic pathways (map01100)
* Biosynthesis of secondary metabolites (map01110)

This enzyme is 8-amino-8-demethylriboflavin N,N-dimethyltransferase.
EC 2.1.1.343
Class: Transferases > Transferring one-carbon groups > Methyltransferases
Systematic name: S-adenosyl-L-methionine:8-amino-8-demethylriboflavin N,N-dimethyltransferase
Also called: rosA (gene name)

## Comment
* The enzyme, characterized from the soil bacterium Streptomyces davawensis, catalyses the last two steps in the biosynthesis of the antibiotic roseoflavin.

## Orthologs
* 8-amino-8-demethylriboflavin N,N-dimethyltransferase (rosA, K22269)

## History
* EC 2.1.1.343 created 2017

## References
* Jankowitsch F et al. A novel N,N-8-amino-8-demethyl-D-riboflavin Dimethyltransferase (RosA) catalyzing the two terminal steps of roseoflavin biosynthesis in Streptomyces davawensis. J Biol Chem 286:38275-85 (2011) PMID:21911488
* Tongsook C et al. Structural and kinetic studies on RosA, the enzyme catalysing the methylation of 8-demethyl-8-amino-d-riboflavin to the antibiotic roseoflavin. FEBS J 283:1531-49 (2016) PMID:26913589
